Elf2 (E74-like factor 2)
Mus musculus, TRRUST v2

Content: regulatory links found by sentence-based text mining and checked by hand

Activated targets (1):
- Cd3d (CD3 antigen, delta polypeptide): PMID 12324448
